A tailoring enzyme of natural product biosynthesis.

Organism: Aspergillus stellatus
Cluster: anditomin (MIBiG BGC0002612)
Cofactors: Heme, Fe

Reaction 1: hydroxylation. Hydroxylation as the first step in the anditomin biosynthetic pathway.
  Cc1c(C)c(C(=O)O)c(O)c(C)c1O => Cc1c(O)c(C)c(CO)c(C(=O)O)c1O (Convertion of 3,5-dimethylorsellinic acid to 4,6-dihydroxy-2-(hydroxymethyl)-3-methylbenzoic acid.) [intermediate]
  reaction SMARTS: [#6]1(-[#6](=[#8])-[#8]):[#6](-[#6]):[#6](-[#6]):[#6](-[#8]):[#6](-[#6]):[#6]:1-[#8]>>[#6]1(-[#6](=[#8])-[#8]):[#6](-[#6]-[#8]):[#6](-[#6]):[#6](-[#8]):[#6](-[#6]):[#6]:1-[#8]
  evidence: Heterologous expression; doi:10.1021/ja508127q
Reaction 2: cyclization. Cyclization as second step in the anditomin biosynthetic pathway.
  Cc1c(O)c(C)c(CO)c(C(=O)O)c1O => Cc1c(O)c(C)c2c(c1O)C(=O)OC2 (Convertion of 4,6-dihydroxy-2-(hydroxymethyl)-3-methylbenzoic acid to 5,7-dihydroxy-4,6-dimethylphtalide.) [intermediate]
  reaction SMARTS: [#6]1(-[#6](=[#8])-[#8]):[#6](-[#6]-[#8]):[#6](-[#6]):[#6](-[#8]):[#6](-[#6]):[#6]:1-[#8]>>[#6]12-[#6](-[#8]-[#6]-[#6]:1:[#6](-[#6]):[#6](-[#8]):[#6](-[#6]):[#6]:2-[#8])=[#8]
  evidence: Heterologous expression; doi:10.1021/ja508127q

References: doi:10.1021/ja508127q

The enzyme is AndK, Cytochrome P450 (MITE MITE0000351; uniprot A0A097ZPE4, genpept BAP81865.1).